(R)-2-methylamino-1-phenylpropan-1-one (cpd38917) in ModelSEED biochemistry

formula C10H14NO, charge 1; SMILES C[NH2+][C@H](C)C(=O)c1ccccc1; InChIKey LPLLVINFLBSFRP-MRVPVSSYSA-O

Synonyms: (2R)-N-methyl-1-oxo-1-phenylpropan-2-aminium; (R)-2-(methylamino)-1-phenylpropan-1-one; (R)-methcathinone; (R)-N-methyl-1-oxo-1-phenylpropan-2-aminium; methyl-[(2R)-1-oxo-1-phenylpropan-2-yl]azanium

MetaCyc CPD-23203; ChEBI 149676

Formed in:
- NAD + (1S,2R)-ephedrine <=> NADH + H+ + (R)-2-methylamino-1-phenylpropan-1-one (rxn55592)
- NAD + (1R,2R)-pseudoephedrine <=> NADH + H+ + (R)-2-methylamino-1-phenylpropan-1-one (rxn55594)